N(7)-methylguanine-tRNA biosynthesis in Streptococcus suis (strain 05ZYH33)

Class: tRNA modification

Member: tRNA (guanine-N(7)-)-methyltransferase, gene trmB (SSU05_1851), UniProt A4VXH8, EC 2.1.1.33
  guanosine(46) in tRNA + S-adenosyl-L-methionine = N(7)-methylguanosine(46) in tRNA + S-adenosyl-L-homocysteine [RHEA:42708]
  Evidence for the pathway: by sequence model
